Organism: Rattus norvegicus
Source: PhosphoSitePlus disease-associated sites

Proteins with decreased modification (1):
- Tnnt2 (troponin T2, cardiac type): S209-p decreased; PMID 20418543, 23905701

Disease: MI
